CFAP410 (Homo sapiens): relations recorded in Recon X
These relations were computed from reaction records, so a cited paper may support only one of the underlying steps.

CFAP410 catalyses a step that follows the step catalysed by ACAA1 [PMID 340460, 2115809, 2923620, 3338458, 3597357, 4062874 and 8 more]; ACAA2 [PMID 340460, 2115809, 2923620, 3338458, 3597357, 4062874 and 8 more]; ACSL1 [PMID 1735445, 1988962, 2355017, 6361812, 7892212, 9784915 and 1 more]; ACSL3 [PMID 1735445, 1988962, 2355017, 6361812, 7892212, 9784915 and 1 more]; ACSL4 [PMID 1735445, 1988962, 2355017, 6361812, 7892212, 9784915 and 1 more]; ACSL5 [PMID 1735445, 1988962, 2355017, 6361812, 7892212, 9784915 and 1 more]; ALDH1B1 [PMID 340460, 2115809, 2923620, 3338458, 8401296, 8549872 and 7 more]; ALDH2 [PMID 340460, 2115809, 2923620, 3338458, 8401296, 8549872 and 7 more]; ALDH3A2 [PMID 340460, 2115809, 2923620, 3338458, 8401296, 8549872 and 7 more]; ALDH7A1 [PMID 340460, 2115809, 2923620, 3338458, 8401296, 8549872 and 7 more]; ALDH9A1 [PMID 340460, 2115809, 2923620, 3338458, 8401296, 8549872 and 7 more]; ALDOB [PMID 340460, 2115809, 2923620, 2996495, 3338458, 6284103 and 10 more]; ALDOC [PMID 340460, 2115809, 2923620, 2996495, 3338458, 6284103 and 10 more]; COQ3 [PMID 340460, 1965190, 2115809, 2923620, 3338458, 7380842 and 9 more]; CRAT [PMID 1735445, 1988962, 2355017, 3759988, 6361812, 7892212 and 1 more]; DHODH [PMID 340460, 2115809, 2923620, 3338458, 8401296, 8549872 and 7 more]; ELOVL1 [PMID 1735445, 1988962, 2355017, 6361812, 7892212, 10970790]; ENTPD1 [PMID 340460, 2115809, 2923620, 3081514, 3338458, 8401296 and 6 more]; ENTPD3 [PMID 340460, 2115809, 2923620, 3081514, 3338458, 8401296 and 6 more]; ENTPD8 [PMID 340460, 2115809, 2923620, 3081514, 3338458, 8401296 and 6 more]; ETFDH [PMID 340460, 2115809, 2923620, 3338458, 8401296, 8549872 and 7 more]; GGH [PMID 1968061, 2867095, 9614206, 11375437]; GK [PMID 340460, 2115809, 2923620, 3338458, 8401296, 8549872 and 5 more]; GK2 [PMID 340460, 2115809, 2923620, 3338458, 8401296, 8549872 and 5 more]; GPD1 [PMID 340460, 2115809, 2923620, 3338458, 7772607, 8401296 and 7 more].
CFAP410 catalyses a step that follows the step catalysed by GPD2 [PMID 340460, 2115809, 2923620, 3338458, 8401296, 8549872 and 6 more]; HADHB [PMID 340460, 2115809, 2923620, 3338458, 3597357, 4062874 and 8 more]; HMGCR [PMID 1735445, 1988962, 2355017, 2991281, 6361812, 7892212]; IDH1 [PMID 1735445, 1988962, 2355017, 6361812, 7892212]; IDH2 [PMID 1735445, 1988962, 2355017, 6361812, 7892212]; LEFTY1 [PMID 340460, 2115809, 2923620, 3338458, 3597357, 8401296 and 7 more]; MARK1 [PMID 1968061]; MYO5B [PMID 340460, 2115809, 2923620, 3338458, 3597357, 4062874 and 8 more]; NDUFA1 [PMID 340460, 2115809, 2923620, 3338458, 7180843, 8401296 and 8 more]; NDUFA10 [PMID 340460, 2115809, 2923620, 3338458, 7180843, 8401296 and 8 more]; NDUFA11 [PMID 340460, 2115809, 2923620, 3338458, 7180843, 8401296 and 8 more]; NDUFA12 [PMID 340460, 2115809, 2923620, 3338458, 7180843, 8401296 and 8 more]; NDUFA13 [PMID 340460, 2115809, 2923620, 3338458, 7180843, 8401296 and 8 more]; NDUFA2 [PMID 340460, 2115809, 2923620, 3338458, 7180843, 8401296 and 8 more]; NDUFA3 [PMID 340460, 2115809, 2923620, 3338458, 7180843, 8401296 and 8 more]; NDUFA4 [PMID 340460, 2115809, 2923620, 3338458, 7180843, 8401296 and 8 more]; NDUFA5 [PMID 340460, 2115809, 2923620, 3338458, 7180843, 8401296 and 8 more]; NDUFA6 [PMID 340460, 2115809, 2923620, 3338458, 7180843, 8401296 and 8 more]; NDUFA7 [PMID 340460, 2115809, 2923620, 3338458, 7180843, 8401296 and 8 more]; NDUFA8 [PMID 340460, 2115809, 2923620, 3338458, 7180843, 8401296 and 8 more]; NDUFA9 [PMID 340460, 2115809, 2923620, 3338458, 7180843, 8401296 and 8 more]; NDUFAB1 [PMID 340460, 2115809, 2923620, 3338458, 7180843, 8401296 and 8 more]; NDUFB1 [PMID 340460, 2115809, 2923620, 3338458, 7180843, 8401296 and 8 more]; NDUFB10 [PMID 340460, 2115809, 2923620, 3338458, 7180843, 8401296 and 8 more]; NDUFB2 [PMID 340460, 2115809, 2923620, 3338458, 7180843, 8401296 and 8 more].
CFAP410 catalyses a step that follows the step catalysed by NDUFB3 [PMID 340460, 2115809, 2923620, 3338458, 7180843, 8401296 and 8 more]; NDUFB4 [PMID 340460, 2115809, 2923620, 3338458, 7180843, 8401296 and 8 more]; NDUFB5 [PMID 340460, 2115809, 2923620, 3338458, 7180843, 8401296 and 8 more]; NDUFB6 [PMID 340460, 2115809, 2923620, 3338458, 7180843, 8401296 and 8 more]; NDUFB7 [PMID 340460, 2115809, 2923620, 3338458, 7180843, 8401296 and 8 more]; NDUFB8 [PMID 340460, 2115809, 2923620, 3338458, 7180843, 8401296 and 8 more]; NDUFB9 [PMID 340460, 2115809, 2923620, 3338458, 7180843, 8401296 and 8 more]; NDUFC1 [PMID 340460, 2115809, 2923620, 3338458, 7180843, 8401296 and 8 more]; NDUFC2 [PMID 340460, 2115809, 2923620, 3338458, 7180843, 8401296 and 8 more]; NDUFS1 [PMID 340460, 2115809, 2923620, 3338458, 7180843, 8401296 and 8 more]; NDUFS2 [PMID 340460, 2115809, 2923620, 3338458, 7180843, 8401296 and 8 more]; NDUFS3 [PMID 340460, 2115809, 2923620, 3338458, 7180843, 8401296 and 8 more]; NDUFS4 [PMID 340460, 2115809, 2923620, 3338458, 7180843, 8401296 and 8 more]; NDUFS5 [PMID 340460, 2115809, 2923620, 3338458, 7180843, 8401296 and 8 more]; NDUFS6 [PMID 340460, 2115809, 2923620, 3338458, 7180843, 8401296 and 8 more]; NDUFS7 [PMID 340460, 2115809, 2923620, 3338458, 7180843, 8401296 and 8 more]; NDUFS8 [PMID 340460, 2115809, 2923620, 3338458, 7180843, 8401296 and 8 more]; NDUFV1 [PMID 340460, 2115809, 2923620, 3338458, 7180843, 8401296 and 8 more]; NDUFV2 [PMID 340460, 2115809, 2923620, 3338458, 7180843, 8401296 and 8 more]; NDUFV3 [PMID 340460, 2115809, 2923620, 3338458, 7180843, 8401296 and 8 more]; NME1 [PMID 1735445, 1988962, 2355017, 6361812, 7892212]; NME1-NME2 [PMID 1735445, 1988962, 2355017, 6361812, 7892212]; NME2 [PMID 1735445, 1988962, 2355017, 6361812, 7892212]; NME3 [PMID 1735445, 1988962, 2355017, 6361812, 7892212]; NME4 [PMID 1735445, 1988962, 2355017, 6361812, 7892212].
CFAP410 catalyses a step that follows the step catalysed by NME5 [PMID 1735445, 1988962, 2355017, 6361812, 7892212]; NME6 [PMID 1735445, 1988962, 2355017, 6361812, 7892212]; NME7 [PMID 1735445, 1988962, 2355017, 6361812, 7892212]; PFKL [PMID 1968061]; PFKM [PMID 1968061]; PFKP [PMID 1968061]; PKLR [PMID 1735445, 1988962, 2355017, 6361812, 7892212]; PKM [PMID 1735445, 1988962, 2355017, 6361812, 7892212]; PNPO [PMID 340460, 2115809, 2198022, 2923620, 3338458, 4052378 and 10 more]; PPCDC [PMID 438652, 1735445, 1988962, 2355017, 6173037, 6361812 and 4 more]; PYCR1 [PMID 340460, 2115809, 2923620, 3338458, 3597357, 8401296 and 7 more]; PYCR2 [PMID 340460, 2115809, 2923620, 3338458, 3597357, 8401296 and 7 more]; PYCR3 [PMID 340460, 2115809, 2923620, 3338458, 3597357, 8401296 and 7 more]; SLC17A6 [PMID 1968061, 11432869, 12811560, 15383652]; SLC17A7 [PMID 1968061, 11432869, 12811560, 15383652]; SLC17A8 [PMID 1968061, 11432869, 12811560, 15383652]; SLC27A2 [PMID 1735445, 1988962, 2355017, 6361812, 7892212, 9784915 and 1 more]; SLC27A5 [PMID 1735445, 1988962, 2355017, 6361812, 6639941, 7892212]; SLC3A2 [PMID 1968061, 14770310]; SLC7A11 [PMID 1968061, 14770310]; SOAT1 [PMID 1735445, 1988962, 2355017, 6361812, 7892212, 8407899 and 1 more]; TUSC3 [PMID 340460, 2115809, 2923620, 3338458, 7180843, 8401296 and 8 more]; VNN1 [PMID 340460, 2115809, 2923620, 3338458, 8401296, 8549872 and 7 more]; VNN2 [PMID 340460, 2115809, 2923620, 3338458, 8401296, 8549872 and 7 more]; VNN3P [PMID 340460, 2115809, 2923620, 3338458, 8401296, 8549872 and 7 more].
CFAP410 catalyses a step that precedes the step catalysed by ACAA1 [PMID 340460, 1735445, 1988962, 2115809, 2355017, 2923620 and 14 more]; ACAA2 [PMID 340460, 1735445, 1988962, 2115809, 2355017, 2923620 and 14 more]; ACAT1 [PMID 1735445, 1988962, 2355017, 6361812, 7892212, 8584017]; ACAT2 [PMID 1735445, 1988962, 2355017, 6361812, 7892212, 8584017]; ACSL1 [PMID 1735445, 1988962, 2355017, 6361812, 7892212, 9784915 and 1 more]; ACSL3 [PMID 1735445, 1988962, 2355017, 6361812, 7892212, 9784915 and 1 more]; ACSL4 [PMID 1735445, 1988962, 2355017, 6361812, 7892212, 9784915 and 1 more]; ACSL5 [PMID 1735445, 1988962, 2355017, 6361812, 7892212, 9784915 and 2 more]; ALDH1B1 [PMID 340460, 2115809, 2923620, 3338458, 8401296, 8549872 and 7 more]; ALDH2 [PMID 340460, 2115809, 2923620, 3338458, 8401296, 8549872 and 7 more]; ALDH3A2 [PMID 340460, 2115809, 2923620, 3338458, 8401296, 8549872 and 7 more]; ALDH7A1 [PMID 340460, 2115809, 2923620, 3338458, 8401296, 8549872 and 7 more]; ALDH9A1 [PMID 340460, 2115809, 2923620, 3338458, 8401296, 8549872 and 7 more]; ALDOB [PMID 340460, 2115809, 2923620, 2996495, 3338458, 6284103 and 10 more]; ALDOC [PMID 340460, 2115809, 2923620, 2996495, 3338458, 6284103 and 10 more]; ALPG [PMID 340460, 2115809, 2923620, 3042787, 3338458, 8401296 and 6 more]; ALPI [PMID 340460, 2115809, 2923620, 3042787, 3338458, 8401296 and 6 more]; ALPL [PMID 340460, 2115809, 2923620, 3042787, 3338458, 8401296 and 6 more]; ALPP [PMID 340460, 2115809, 2923620, 3042787, 3338458, 8401296 and 6 more]; CRAT [PMID 1735445, 1988962, 2355017, 3759988, 6361812, 7892212 and 1 more]; DHODH [PMID 340460, 2115809, 2923620, 3338458, 8401296, 8549872 and 7 more]; ELOVL1 [PMID 1735445, 1988962, 2355017, 6361812, 7892212, 10970790]; ENTPD1 [PMID 340460, 2115809, 2923620, 3081514, 3338458, 8401296 and 6 more]; ENTPD3 [PMID 340460, 2115809, 2923620, 3081514, 3338458, 8401296 and 6 more]; ENTPD8 [PMID 340460, 2115809, 2923620, 3081514, 3338458, 8401296 and 6 more].
CFAP410 catalyses a step that precedes the step catalysed by ETFDH [PMID 340460, 2115809, 2923620, 3338458, 8401296, 8549872 and 7 more]; GNPAT [PMID 340460, 2115809, 2923620, 3338458, 8401296, 8549872 and 6 more]; GPD1 [PMID 340460, 2115809, 2923620, 3338458, 7772607, 8401296 and 7 more]; GPD2 [PMID 340460, 2115809, 2923620, 3338458, 8401296, 8549872 and 6 more]; HADHB [PMID 340460, 1735445, 1988962, 2115809, 2355017, 2923620 and 14 more]; IDH1 [PMID 1735445, 1988962, 2355017, 6361812, 7892212]; IDH2 [PMID 1735445, 1988962, 2355017, 6361812, 7892212]; LEFTY1 [PMID 340460, 2115809, 2923620, 3338458, 3597357, 8401296 and 7 more]; MARK1 [PMID 1968061]; MYO5B [PMID 340460, 1735445, 1988962, 2115809, 2355017, 2923620 and 14 more]; NDUFA1 [PMID 340460, 2115809, 2923620, 3338458, 7180843, 8401296 and 8 more]; NDUFA10 [PMID 340460, 2115809, 2923620, 3338458, 7180843, 8401296 and 8 more]; NDUFA11 [PMID 340460, 2115809, 2923620, 3338458, 7180843, 8401296 and 8 more]; NDUFA12 [PMID 340460, 2115809, 2923620, 3338458, 7180843, 8401296 and 8 more]; NDUFA13 [PMID 340460, 2115809, 2923620, 3338458, 7180843, 8401296 and 8 more]; NDUFA2 [PMID 340460, 2115809, 2923620, 3338458, 7180843, 8401296 and 8 more]; NDUFA3 [PMID 340460, 2115809, 2923620, 3338458, 7180843, 8401296 and 8 more]; NDUFA4 [PMID 340460, 2115809, 2923620, 3338458, 7180843, 8401296 and 8 more]; NDUFA5 [PMID 340460, 2115809, 2923620, 3338458, 7180843, 8401296 and 8 more]; NDUFA6 [PMID 340460, 2115809, 2923620, 3338458, 7180843, 8401296 and 8 more]; NDUFA7 [PMID 340460, 2115809, 2923620, 3338458, 7180843, 8401296 and 8 more]; NDUFA8 [PMID 340460, 2115809, 2923620, 3338458, 7180843, 8401296 and 8 more]; NDUFA9 [PMID 340460, 2115809, 2923620, 3338458, 7180843, 8401296 and 8 more]; NDUFAB1 [PMID 340460, 2115809, 2923620, 3338458, 7180843, 8401296 and 8 more]; NDUFB1 [PMID 340460, 2115809, 2923620, 3338458, 7180843, 8401296 and 8 more].
CFAP410 catalyses a step that precedes the step catalysed by NDUFB10 [PMID 340460, 2115809, 2923620, 3338458, 7180843, 8401296 and 8 more]; NDUFB2 [PMID 340460, 2115809, 2923620, 3338458, 7180843, 8401296 and 8 more]; NDUFB3 [PMID 340460, 2115809, 2923620, 3338458, 7180843, 8401296 and 8 more]; NDUFB4 [PMID 340460, 2115809, 2923620, 3338458, 7180843, 8401296 and 8 more]; NDUFB5 [PMID 340460, 2115809, 2923620, 3338458, 7180843, 8401296 and 8 more]; NDUFB6 [PMID 340460, 2115809, 2923620, 3338458, 7180843, 8401296 and 8 more]; NDUFB7 [PMID 340460, 2115809, 2923620, 3338458, 7180843, 8401296 and 8 more]; NDUFB8 [PMID 340460, 2115809, 2923620, 3338458, 7180843, 8401296 and 8 more]; NDUFB9 [PMID 340460, 2115809, 2923620, 3338458, 7180843, 8401296 and 8 more]; NDUFC1 [PMID 340460, 2115809, 2923620, 3338458, 7180843, 8401296 and 8 more]; NDUFC2 [PMID 340460, 2115809, 2923620, 3338458, 7180843, 8401296 and 8 more]; NDUFS1 [PMID 340460, 2115809, 2923620, 3338458, 7180843, 8401296 and 8 more]; NDUFS2 [PMID 340460, 2115809, 2923620, 3338458, 7180843, 8401296 and 8 more]; NDUFS3 [PMID 340460, 2115809, 2923620, 3338458, 7180843, 8401296 and 8 more]; NDUFS4 [PMID 340460, 2115809, 2923620, 3338458, 7180843, 8401296 and 8 more]; NDUFS5 [PMID 340460, 2115809, 2923620, 3338458, 7180843, 8401296 and 8 more]; NDUFS6 [PMID 340460, 2115809, 2923620, 3338458, 7180843, 8401296 and 8 more]; NDUFS7 [PMID 340460, 2115809, 2923620, 3338458, 7180843, 8401296 and 8 more]; NDUFS8 [PMID 340460, 2115809, 2923620, 3338458, 7180843, 8401296 and 8 more]; NDUFV1 [PMID 340460, 2115809, 2923620, 3338458, 7180843, 8401296 and 8 more]; NDUFV2 [PMID 340460, 2115809, 2923620, 3338458, 7180843, 8401296 and 8 more]; NDUFV3 [PMID 340460, 2115809, 2923620, 3338458, 7180843, 8401296 and 8 more]; NME1 [PMID 1735445, 1988962, 2355017, 6361812, 7892212]; NME1-NME2 [PMID 1735445, 1988962, 2355017, 6361812, 7892212]; NME2 [PMID 1735445, 1988962, 2355017, 6361812, 7892212].
CFAP410 catalyses a step that precedes the step catalysed by NME3 [PMID 1735445, 1988962, 2355017, 6361812, 7892212]; NME4 [PMID 1735445, 1988962, 2355017, 6361812, 7892212]; NME5 [PMID 1735445, 1988962, 2355017, 6361812, 7892212]; NME6 [PMID 1735445, 1988962, 2355017, 6361812, 7892212]; NME7 [PMID 1735445, 1988962, 2355017, 6361812, 7892212]; PFKL [PMID 1968061]; PFKM [PMID 1968061]; PFKP [PMID 1968061]; PGS1 [PMID 340460, 2115809, 2923620, 3338458, 8401296, 8549872 and 6 more]; PKLR [PMID 1735445, 1988962, 2355017, 6361812, 7892212]; PKM [PMID 1735445, 1988962, 2355017, 6361812, 7892212]; PNPO [PMID 340460, 2115809, 2198022, 2923620, 3338458, 4052378 and 10 more]; PPCDC [PMID 438652, 1735445, 1988962, 2355017, 6173037, 6361812 and 4 more]; PYCR1 [PMID 340460, 2115809, 2923620, 3338458, 3597357, 8401296 and 7 more]; PYCR2 [PMID 340460, 2115809, 2923620, 3338458, 3597357, 8401296 and 7 more]; PYCR3 [PMID 340460, 2115809, 2923620, 3338458, 3597357, 8401296 and 7 more]; SLC1A1 [PMID 1968061, 14530974]; SLC1A2 [PMID 1968061, 14530974]; SLC1A4 [PMID 1968061, 11824937, 14502423]; SLC1A6 [PMID 1968061, 14530974]; SLC1A7 [PMID 1968061, 14530974]; SLC25A20 [PMID 1968061, 10823827]; SLC27A2 [PMID 1735445, 1988962, 2355017, 6361812, 7892212, 9784915 and 1 more]; SLC27A5 [PMID 1735445, 1988962, 2355017, 6361812, 6639941, 7892212]; TUSC3 [PMID 340460, 2115809, 2923620, 3338458, 7180843, 8401296 and 8 more].
CFAP410 catalyses a step that precedes the step catalysed by VNN1 [PMID 340460, 2115809, 2923620, 3338458, 8401296, 8549872 and 7 more]; VNN2 [PMID 340460, 2115809, 2923620, 3338458, 8401296, 8549872 and 7 more]; VNN3P [PMID 340460, 2115809, 2923620, 3338458, 8401296, 8549872 and 7 more].
CFAP410 controls consumption of (R)-carnitine [PMID 1735445, 1988962, 2355017, 6361812, 7892212]; 3-cyano-L-alanine [PMID 1968061]; L-glutamate(1-) [PMID 1968061]; coenzyme A(4-) [PMID 1735445, 1988962, 2355017, 6361812, 7892212]; coenzyme Q10 [PMID 340460, 2115809, 2923620, 3338458, 8401296, 8549872 and 5 more]; gamma-glutamyl-beta-aminopropiononitrile [PMID 1968061]; gamma-glutamyl-beta-cyanoalanine [PMID 1968061]; glycerone phosphate(2-) [PMID 340460, 2115809, 2923620, 3338458, 8401296, 8549872 and 5 more]; sn-glycerol 3-phosphate(2-) [PMID 340460, 2115809, 2923620, 3338458, 8401296, 8549872 and 5 more]; ubiquinol-10 [PMID 340460, 2115809, 2923620, 3338458, 8401296, 8549872 and 5 more].
CFAP410 controls production of (R)-carnitine [PMID 1735445, 1988962, 2355017, 6361812, 7892212]; 3-cyano-L-alanine [PMID 1968061]; L-glutamate(1-) [PMID 1968061]; coenzyme A(4-) [PMID 1735445, 1988962, 2355017, 6361812, 7892212]; coenzyme Q10 [PMID 340460, 2115809, 2923620, 3338458, 8401296, 8549872 and 5 more]; gamma-glutamyl-beta-aminopropiononitrile [PMID 1968061]; gamma-glutamyl-beta-cyanoalanine [PMID 1968061]; glycerone phosphate(2-) [PMID 340460, 2115809, 2923620, 3338458, 8401296, 8549872 and 5 more]; sn-glycerol 3-phosphate(2-) [PMID 340460, 2115809, 2923620, 3338458, 8401296, 8549872 and 5 more]; ubiquinol-10 [PMID 340460, 2115809, 2923620, 3338458, 8401296, 8549872 and 5 more].